Relations of Homo sapiens EPB41L3 in Comparative Toxicogenomics Database, through Pathway Commons
Pathway Commons computed the links between genes from records about chemicals. Many just mean that two genes share a chemical or a treatment in the cited papers.

EPB41L3 has its expression controlled by NOG [PMID 27188386].
EPB41L3 has its state changed by ABCB1 [PMID 25728017, 28903495]; ALAD [PMID 16341691, 19515364, 20510440, 28903495, 30025905, 30081045]; ALDH2 [PMID 28212632, 28903495]; AQP7 [PMID 11972053, 32406909]; AQP9 [PMID 11972053, 19341753, 32406909]; AS3MT [PMID 28537708, 32406909]; BACH1 [PMID 28903495, 36096218]; CTSL [PMID 23968587, 32406909]; GCLM [PMID 25728017, 28903495]; GSTO1 [PMID 16930657, 32406909]; GSTT1 [PMID 25728017, 28903495]; HECTD4 [PMID 28212632, 28903495]; MT2A [PMID 22005883, 28903495]; MYL2 [PMID 28212632, 28903495]; PNP [PMID 12928150, 19248796, 32406909]; SLC11A2 [PMID 25483413, 28903495]; SLC4A7 [PMID 17687451, 28903495]; SLCO1B1 [PMID 16479312, 32406909]; STIM1 [PMID 24953315, 28903495]; TRPC1 [PMID 24953315, 28903495]; VDR [PMID 19515364, 20692022, 23433214, 28903495].
EPB41L3 is affected by 17beta-estradiol [PMID 19484750, 31614463]; 2,3,7,8-tetrachlorodibenzodioxine [PMID 14761676]; 3,3',5-triiodo-L-thyronine [PMID 14761676]; 4,4'-sulfonyldiphenol [PMID 31601247]; 5-aza-2'-deoxycytidine [PMID 17260099]; Arsenic [PMID 18414638]; Bisphenol B [PMID 34186270]; CGP 52608 [PMID 28238834]; Cuprizon [PMID 34122009]; FR900359 [PMID 37730182]; Resveratrol [PMID 23557933]; S-(1,2-dichlorovinyl)-L-cysteine [PMID 35811015]; acrylamide [PMID 32763439]; aflatoxin B1 [PMID 27153756, 30157460]; all-trans-retinoic acid [PMID 21934132]; aristolochic acid A [PMID 33212167]; arsenite(3-) [PMID 32406909]; asbestos [PMID 21563230]; belinostat [PMID 26272509, 27188386]; benzo[a]pyrene [PMID 27901495]; bis(2-ethylhexyl) phthalate [PMID 31163220]; bisphenol A [PMID 37567409]; bisphenol F [PMID 34186270]; cadmium dichloride [PMID 12634122]; calcitriol [PMID 21592394].
EPB41L3 is affected by cannabidiol [PMID 34122009]; cisplatin [PMID 27594783]; cobalt dichloride [PMID 19320972]; dichromium trioxide [PMID 12634122]; dorsomorphin [PMID 27188386]; entinostat [PMID 26272509, 27188386]; formaldehyde [PMID 27664576]; hydroquinone [PMID 31256213]; lead diacetate [PMID 12634122]; lead(0) [PMID 28903495]; mercury dibromide [PMID 27188386]; methylarsonous acid [PMID 24625837]; methylmercury chloride [PMID 28001369]; mifepristone [PMID 17584828]; nickel atom [PMID 24768652, 25583101]; panobinostat [PMID 26272509, 27188386]; perfluorononanoic acid [PMID 35266797]; phenylmercury acetate [PMID 26272509, 27188386]; sodium arsenite [PMID 12634122]; sunitinib [PMID 31533062]; temozolomide [PMID 31758290]; testosterone [PMID 21592394]; trichostatin A [PMID 24935251, 26272509, 27188386]; triclosan [PMID 30510588]; valproic acid [PMID 20421339, 23179753, 24383497, 24935251, 25979313, 26272509 and 3 more].
EPB41L3 is in a complex with G3BP1; RORA.